Regulon: ArgR regulon
Organism: Psychromonas ingrahamii 37
Source: RegPrecise 3
Regulator type: Transcription factor
Regulation mode: repressor (activator)
Size: 14 genes in 7 operons
Method: comparative genomics reconstruction; positions are relative to the first gene's start codon
Biological process: Arginine degradation; Arginine biosynthesis
Effector: Arginine
Regulator family: ArgR
Regulator locus tag: Ping_0295
Regulog: ArgR - Psychromonadaceae/Aeromonadales

Regulated operons:
Operon artI
  Sites: ATTGCTTCATTATTTATT at -218 (score 4.4); AATGCATAACTATTCAAT at -130 (score 4.9)
  artI (Ping_0296): Arginine ABC transporter, substrate-binding protein
Operon argA
  Site: ATTAAATATTAATGCATT at -71 (score 4.7)
  argA (Ping_0872): N-acetylglutamate synthase (EC 2.3.1.1)
Operon argE
  Site: ATTACATTAATACTTTCT at -99 (score 4.1)
  argE (Ping_0227): Acetylornithine deacetylase (EC 3.5.1.16)
Operon argR
  Site: ATTGAATAGTTATGCATT at -96 (score 4.9)
  argR (Ping_0295): Arginine metabolism transcriptional regulator ArgR
Operon argC-argB-argF-argG-argH
  Sites: ACTGCTTTAATAAGCTAT at -164 (score 4.1); ATTGCATAAATAATCAAA at -92 (score 5)
  argC (Ping_0228): N-acetyl-gamma-glutamyl-phosphate reductase (EC 1.2.1.38)
  argB (Ping_0229): Acetylglutamate kinase (EC 2.7.2.8)
  argF (Ping_0230): Ornithine carbamoyltransferase (EC 2.1.3.3)
  argG (Ping_0231): Argininosuccinate synthase (EC 6.3.4.5)
  argH (Ping_0232): Argininosuccinate lyase (EC 4.3.2.1) / N-acetylglutamate synthase (EC 2.3.1.1)
Operon proV-proW-proX
  Site: ATATAATTAATAAGCAAT at -377 (score 4.2)
  proV (Ping_0616): Glycine betaine/L-proline ABC transporter, ATP-binding protein
  proW (Ping_0615): Glycine betaine/L-proline ABC transporter, permease protein
  proX (Ping_0614): Glycine betaine/L-proline ABC transporter, substrate-binding protein
Operon carA-carB
  Site: AATAAATTTATTTTTATT at -35 (score 4.5)
  carA (Ping_0896): Carbamoyl-phosphate synthase small chain (EC 6.3.5.5)
  carB (Ping_0897): Carbamoyl-phosphate synthase large chain (EC 6.3.5.5)
